Possible Homo sapiens genes, matched automatically to the figure's text: NRP2, FEZ1, ELAVL4, CHST2, FRMPD2, CDH24, EGF, ERBB2, IGFBP2, NPNT, ZDHHC21, FREM1, ITGB1, HMCN2, HMCN1, GRIP1, LEO1, MAST2, KRT75, OR6T1, TACC2, CCDC63, FAM221A, FREM2, ERBB3, UQCRFS1, TRPC4, EGFL6, PITRM1, NLN, THOP1, SMTNL2, AJAP1, ERBB4, TFAP2A, XPNPEP3, OMA1, TIMM10, RYK

Caption: STRING network of FREM2. No more than 50 interactors in the first shell were included in the analysis. The following KEGG pathways are colored: ECM–receptor interaction (violet), ErbB signaling pathway (yellow), focal adhesion (green), and PI3K-Akt signaling pathway (red)
Paper: In Vitro Functional Validation of an Anti-FREM2 Nanobody for Glioblastoma Cell Targeting. Gloria Krapež, et al. Antibodies (Basel). 2025 Mar;14(1). PMC11843905, F14
Pathway figure: STRING network of FREM2
